Pathway: L-methionine biosynthesis via salvage pathway
Organism: Xylella fastidiosa (strain 9a5c)

Class: Amino-acid biosynthesis

Sub-pathway: L-methionine from S-methyl-5-thio-alpha-D-ribose 1-phosphate
Step 1 of 6: Methylthioribose-1-phosphate isomerase, gene mtnA (XF_2553), UniProt Q9PAG5, EC 5.3.1.23
  5-(methylsulfanyl)-alpha-D-ribose 1-phosphate = 5-(methylsulfanyl)-D-ribulose 1-phosphate [RHEA:19989]
  Evidence for the pathway: by sequence model
Step 2 of 6: Methylthioribulose-1-phosphate dehydratase, gene mtnB (XF_2209), UniProt Q9PBD5, EC 4.2.1.109
  5-(methylsulfanyl)-D-ribulose 1-phosphate = 5-methylsulfanyl-2,3-dioxopentyl phosphate + H2O [RHEA:15549]
  Cofactors: Zn(2+)
  Function: Catalyzes the dehydration of methylthioribulose-1-phosphate (MTRu-1-P) into 2,3-diketo-5-methylthiopentyl-1-phosphate (DK-MTP-1-P).
  Evidence for the pathway: by sequence model
Step 3 of 6: Enolase-phosphatase E1, gene mtnC (XF_2211), UniProt Q9PBD3, EC 3.1.3.77
  5-methylsulfanyl-2,3-dioxopentyl phosphate + H2O = 1,2-dihydroxy-5-(methylsulfanyl)pent-1-en-3-one + phosphate [RHEA:21700]
  Cofactors: Mg(2+)
  Function: Bifunctional enzyme that catalyzes the enolization of 2,3-diketo-5-methylthiopentyl-1-phosphate (DK-MTP-1-P) into the intermediate 2-hydroxy-3-keto-5-methylthiopentenyl-1-phosphate (HK-MTPenyl-1-P), which is then dephosphorylated to form the acireductone 1,2-dihydroxy-3-keto-5-methylthiopentene (DHK-MTPene).
  Evidence for the pathway: by sequence model
Step 4 of 6: Enolase-phosphatase E1, gene mtnC (XF_2211), UniProt Q9PBD3, EC 3.1.3.77
  5-methylsulfanyl-2,3-dioxopentyl phosphate + H2O = 1,2-dihydroxy-5-(methylsulfanyl)pent-1-en-3-one + phosphate [RHEA:21700]
  Cofactors: Mg(2+)
  Evidence for the pathway: by sequence model
Step 5 of 6: Acireductone dioxygenase, gene mtnD (XF_2210), UniProt Q9PBD4, EC 1.13.11.54, 1.13.11.53
  1,2-dihydroxy-5-(methylsulfanyl)pent-1-en-3-one + O2 = 3-(methylsulfanyl)propanoate + CO + formate + 2 H(+) [RHEA:14161]
  1,2-dihydroxy-5-(methylsulfanyl)pent-1-en-3-one + O2 = 4-methylsulfanyl-2-oxobutanoate + formate + 2 H(+) [RHEA:24504]
  Cofactors: Fe(2+), Ni(2+)
  Evidence for the pathway: by sequence model
